Emerging Mechanisms of Wnt Secretion and Signaling in Development
The Emerging Mechanisms of Wnt Secretion and Signaling in Development. Shefali Mehta, et al. Front Cell Dev Biol. 2021;9:714746. PMC8415634, F1

Wnt signaling pathways: Canonical Signaling- Wnt-Off: In absence of the ligand (Wnt), the receptor (Frizzled/Fz) and co-receptor LRP5/6 (Arrow) remain in an inactive state at the plasma membrane. In the cytoplasm, components of the destruction complex (GSK-3β, APC, CK-1, Axin) bind and phosphorylate the nuclear effector β-catenin, followed by its ubiquitination and proteasomal degradation. In the nucleus, transcriptional repressor Groucho (Gro) binds to the co-factor TCF and keeps Wnt target gene expression off. Canonical signaling- Wnt-On: Binding of Wnt to the Fz receptor recruits LRP5/6 forming an active receptor complex, which leads to Dishevelled (Dsh)-mediated inactivation of the destruction complex. The consequential accumulation of β-catenin in the cytoplasm enables its nuclear import. The nuclear β-catenin replaces Gro from TCF forming a transcriptional activator complex leading to Wnt target gene expression. Non-canonical Wnt/PCP pathway: The binding of Wnt to the Fz receptor leads to the recruitment of Dsh. This complex along with the co-receptors, for example, receptor tyrosine kinase-like orphan receptor (Ror) and tyrosine-protein kinase (Ryk) can activate effector kinases like RhoA/ROCK, which leads to actin polymerization. Wnt proteins can also induce the activation of the c-Jun N-terminal kinase (JNK) pathway through both Fz-Dsh-Ror/Ryk and Vangl-Ror/Ryk protein complexes. Non-canonical Wnt/Ca2 +pathway: Fz receptor recruits the co-receptors Ror/Ryk upon binding of Wnt ligands which activates Dsh and G-proteins (α,β) at the membrane forming an active cluster. This results in the activation of phospholipase-C (PLC) leading to the release of intracellular calcium ions. Increased calcium levels further activate different pathways mediated by downstream effectors namely Calcineurin (Cn), Calmodulin dependent protein Kinase II (CAMK II) and Protein Kinase C (PKC).

Text mining of the figure suggests these Homo sapiens genes: LRP5, APC, CTNNB1, RYK, RHOA
Text mining of the figure suggests these Mus musculus genes: Lrp5, Apc, Ctnnb1, pcp, Ryk, tor, Rhoa, Ror1
